effects of calcineurin in keratinocyte differentiation
Signed pathway graph from BioCarta. Organism: Homo sapiens.
Genes (9): CALM3, CDKN1A, GNAQ, MARCKS, NFATC1, PLCG1, PRRT2, SP1, SP3

- PIP2 activates or gives rise to (+) IP3; DAG
- IP3 activates or gives rise to (+) Ca2+
- Ca2+ activates or gives rise to (+) PKC
- CaM/Ca ++ is a complex of CaM, Ca2+
- CaM/Ca ++ activates or gives rise to (+) Calcineurin
- Calcineurin activates or gives rise to (+) NFATc
- FK506 inhibits (-) NFATc
- GNAQ activates or gives rise to (+) PLCG1
- PLCG1 activates or gives rise to (+) DAG
- DAG activates or gives rise to (+) PKC
- PKC activates or gives rise to (+) MARCKS
- Ca++/CaM/MARCKS is a complex of MARCKS, CaM/Ca ++
- neoral (tn) inhibits (-) NFATc
- NFATc activates or gives rise to (+) SP1/SP3; NFATc
- SP1/SP3 activates transcription of (+) CDKN1A